A KEGG ortholog group

[Diseases]
  Neurodevelopmental disorder with dysmorphic facies (H02535)

[Functional classification]
  KEGG Orthology (KO) > Brite Hierarchies > Protein families: genetic information processing > Membrane trafficking
  Membrane trafficking > Autophagy > Other autophagy associated proteins > Others

This ortholog is tetratricopeptide repeat protein 5.
KEGG ortholog K24928
Symbol: TTC5

[Genes in model organisms]
  Homo sapiens (human): TTC5
  Mus musculus (house mouse): Ttc5
  Caenorhabditis elegans (nematode): Y37E3.1
  Rattus norvegicus (rat): Ttc5
  Danio rerio (zebrafish): ttc5
  Oryza sativa japonica (Japanese rice): 4324040

[References]
  Shikama N et al. A novel cofactor for p300 that regulates the p53 response. Mol Cell 4:365-76 (1999) PMID:10518217
